A KEGG ortholog group

[Diseases]
Retinitis pigmentosa (H00527)
Familial exudative vitreoretinopathy (H00589)

[Functional classification]
KEGG Orthology (KO) > Brite Hierarchies > Protein families: genetic information processing > Transcription factors
Transcription factors > Eukaryotic type > Zinc finger > Cys2His2 others

Name of this ortholog: zinc finger protein 408
KEGG ortholog K24372
Symbol: ZNF408

[Genes in model organisms]
Homo sapiens (human): ZNF408
Mus musculus (house mouse): Zfp408
Rattus norvegicus (rat): Znf408
Danio rerio (zebrafish): znf408

[References]
Avila-Fernandez A et al. Whole-exome sequencing reveals ZNF408 as a new gene associated with autosomal recessive retinitis pigmentosa with vitreal alterations. Hum Mol Genet 24:4037-48 (2015) doi:10.1093/hmg/ddv140
